Cathasterone (cpd14526) in ModelSEED biochemistry

formula C28H48O3, charge 0, mass 432.0; SMILES CC(C)[C@H](C)C[C@H](O)[C@@H](C)[C@H]1CC[C@H]2[C@@H]3CC(=O)[C@H]4C[C@@H](O)CC[C@]4(C)[C@H]3CC[C@]12C; InChIKey JSVPGVHCEQDJCZ-VGEHDTSWSA-N

Synonyms: (22S)-3beta,22-dihydroxy-5alpha-campestan-6-one; 6-oxo-campestan-3beta,22R-diol

KEGG C15790; MetaCyc CPD-714; ChEBI 23057

Formed in:
- NADPH + O2 + H+ + 6-Oxocampestanol => H2O + NADP + Cathasterone (rxn07274, EC 1.14.13.-)
- NADPH + O2 + 6-Oxocampestanol => NADP + Cathasterone (rxn30885)
- O2 + 6-Oxocampestanol + Reduced flavin <=> H2O + H+ + Flavin + Cathasterone (rxn42484)
- O2 + 6-Oxocampestanol + reduced [NADPH--hemoprotein reductase] <=> H2O + H+ + Cathasterone + oxidized [NADPH--hemoprotein reductase] (rxn56831)
Consumed in:
- O2 + AH2 + Cathasterone <=> H2O + A + Teasterone (rxn07275, EC 1.14.-.-)
- O2 + Cathasterone + Donor-H2 <=> H2O + Teasterone + Acceptor (rxn24250, EC 1.14.-.-)
- O2 + Cathasterone + Reduced flavin <=> H2O + H+ + Flavin + Teasterone (rxn47763)
- O2 + Cathasterone + reduced [NADPH--hemoprotein reductase] <=> H2O + H+ + Teasterone + oxidized [NADPH--hemoprotein reductase] (rxn56791)